# CDH12
Organism: Homo sapiens
Protein name: Cadherin-12

Receptors in cell-cell communication lists:
CDH18 (Cadherin-18): listed by NicheNet v1; predicted
CDH7 (Cadherin-7): listed by NicheNet v1; predicted
ITGA1+ITGB1: listed by CellChatDB v2; CDH signalling; cell-cell contact; PMID 34385456